Il7: innate immunity interactions
Curated in InnateDB. Organism: Mus musculus.

- Il7 interacts with Il7r (physical association). protein cross-linking with a bifunctional reagent, precursor B cell, PMID 10974032
- Irf5 interacts with Il7 (physical association; Il7 dna). chromatin immunoprecipitation assay, macrophage, bone marrow, PMID 25565375